Pathway figure: In another study, it has been observed that methimazole will oxidized to N-methylhydantoin and also N-methylthiourea ()
Paper: An Overview on the Proposed Mechanisms of Antithyroid Drugs-Induced Liver Injury. Reza Heidari, et al. Adv Pharm Bull. 2015 Mar;5(1):1-11. PMC4352210, F3

Caption: In another study, it has been observed that methimazole will oxidized to N-methylhydantoin and also N-methylthiourea (). Again, the methyl thiourea is formed through this metabolic pathway, and might be responsible for methimazole toxicity in liver (). Nevertheless, the other metabolite, N-methylhydantoin has not been evaluated for its toxicity toward hepatocytes yet ().
